Organism: Mus musculus
Source: CORUM 5.0

Subunits:
- Ngfr
- Pde4a

Complex: Ngfr-Pde4a complex